mitochondrial tRNA modification by methylation at C32 (Dmel)
Organism: Drosophila melanogaster
Type: Gene Ontology causal activity model

Steps, upstream to downstream:
1. tRNA (cytidine-N3)-methyltransferase activity, enabled by Mettl2 [biological aspect of ancestor: GO_REF:0000033]
   input: mt:tRNA:Thr-TGT
   occurs in: mitochondrial matrix [GO_REF:0000024]
   part of: tRNA methylation [GO_REF:0000024]
   is constitutively upstream of step 2 (ThrRS threonine-tRNA ligase activity) [sequence similarity: GO_REF:0000024]
2. threonine-tRNA ligase activity, enabled by ThrRS
   mt:tRNA:Thr-TGT + L-threonine zwitterion (located in mitochondrial matrix) => Thr-tRNA(Thr)
   occurs in: mitochondrial matrix
   part of: tRNA aminoacylation for protein translation
   is constitutively upstream of step 3 (mEFTu1 translation elongation factor activity)
3. translation elongation factor activity, enabled by mEFTu1 [biological aspect of ancestor: GO_REF:0000033]
   occurs in: mitochondrion [GO_REF:0000033]
   part of: mitochondrial translational elongation [GO_REF:0000033]

Gene products: Mettl2, ThrRS, mEFTu1, mt:tRNA:Thr-TGT